Reaction: D-galactose (MNXM1108176) + N-hexadecanoylsphinganine (MNXM46082) = beta-D-galactosyl-(1<->1')-N-hexadecanoylsphinganine (MNXM1369733) + H2O (WATER)
Mass and charge balanced.
Compounds:
- D-galactose (MNXM1108176; chebi:4139), C6H12O6, charge 0, SMILES OC[C@H]1OC(O)[C@H](O)[C@@H](O)[C@H]1O
- N-hexadecanoylsphinganine (MNXM46082; chebi:67042), C34H69NO3, charge 0, SMILES CCCCCCCCCCCCCCCC(=O)N[C@@H](CO)[C@H](O)CCCCCCCCCCCCCCC
- beta-D-galactosyl-(1<->1')-N-hexadecanoylsphinganine (MNXM1369733; chebi:84783), C40H79NO8, charge 0, SMILES CCCCCCCCCCCCCCCC(=O)N[C@@H](CO[C@@H]1O[C@H](CO)[C@H](O)[C@H](O)[C@H]1O)[C@H](O)CCCCCCCCCCCCCCC
- H2O (WATER; mnx:WATER), H2O, charge 0, SMILES [H]O[H]

The same reaction in each source database:
- MetaCyc: beta-D-galactosyl-(11')-N-hexadecanoylsphinganine + H2O => N-(hexadecanoyl)-sphinganine + D-galactopyranose

Names: galactosylceramidase; glycosylceramidase
EC numbers: 3.2.1.46 (galactosylceramidase); 3.2.1.62 (glycosylceramidase)
Source identifiers: MetaCyc RXN-22898
MetaNetX MNXR199629
